Streptomycin biosynthesis (SABIO-RK pathway)

1. NADP+ + dTDP-L-rhamnose <-> H+ + NADPH + dTDP-4-dehydro-beta-L-rhamnose
   dTDP-4-dehydrorhamnose reductase (EC 1.1.1.133): Aneurinibacillus thermoaerophilus rmlD (Q93F84); Salmonella typhimurium rfbD (P26392)
2. dTDP-L-rhamnose <-> dTDP-L-dihydrostreptose
3. ATP + D-Glucose <-> ADP + D-Glucose 6-phosphate
   hexokinase (EC 2.7.1.1): Asterias amurensis; Bacteroides fragilis Q64YW5; Bos taurus HK1 (P27595); Botrytis cinerea hxk (A1Z0M7); Candida albicans HXK1 (Q59RW5); Drosophila melanogaster; Entamoeba histolytica HXK1 (Q27647), HXK2 (Q27648); Gallus gallus; Homo sapiens HK1 (P19367), GCK (P35557), HK2 (P52789), HK3 (P52790); Kluyveromyces lactis RAG5 (P33284); Mus musculus; Nicotiana tabacum HXK2 (Q6Q8A5); Oncorhynchus mykiss HK1 (Q5G1T8); Oryctolagus cuniculus; Pisum sativum; Plasmodium falciparum HK (Q02155); Rana catesbeiana; Rattus norvegicus Hk1 (P05708), Hk2 (P27881), Hk3 (P27926); Saccharomyces cerevisiae HXK1 (P04806), HXK2 (P04807); Salmo salar; Schizosaccharomyces pombe hxk2 (P50521); Solanum chacoense; Solanum tuberosum HXK1 (O64390); Sulfolobus tokodaii ST2354 (Q96Y14); Sus scrofa; Thermoproteus tenax hxk (Q7ZAH1); Trypanosoma brucei Tb10.70.5800 (Q38C41), HK (Q95PL2); Trypanosoma cruzi Tc00.1047053508951.20 (Q4D3P5), Tc00.1047053510121.20 (Q4DQ27), HK (Q8ST54)
   glucokinase (EC 2.7.1.2): Acer pseudoplatanus; Aeropyrum pernix glk (Q9YA47); Botrytis cinerea glk (A1Z0M6); Escherichia coli glk (P0A6V8); Homo sapiens GCK (P35557); Lactococcus lactis subsp. lactis glk (Q9CE25); Lysinibacillus sphaericus glck (A0SZU9); Mus musculus; Mycobacterium tuberculosis ppgK (A5U654); Oncorhynchus mykiss GK (O93314); Pisum sativum; Rattus norvegicus Gck (P17712); Saccharomyces cerevisiae GLK1 (P17709); Saccharum officinarum; Salmo salar; Streptococcus pyogenes
   N-acetylglucosamine kinase (EC 2.7.1.59): Escherichia coli nagK (P75959)
   N-acylmannosamine kinase (EC 2.7.1.60): Escherichia coli nanK (P45425)
   fructokinase (EC 2.7.1.4): Escherichia coli mak (P23917)
   allose kinase (EC 2.7.1.55): Escherichia coli alsK (P32718)
   activators (+): 5-({3-isopropoxy-5-[2-(3-thienyl)ethoxy]benzoyl}amino)-1,3,4-thiadiazole-2-carboxylic acid; 6-[(3isobutoxy-5-isopropoxybenzoyl)amino]nicotinic acid; Sorbitol
   inhibitors (-): (3-Bromo-phenyl)-aminomethylene-1,1-bisphosphonate; (9-Ethyl-9H-3-carbazolyl)-aminomethylene-1,1-biphosphonate; 1,5-Anhydro-D-glucitol 6-phosphate; 1,5-Anhydroglucitol 6-phosphate; 2,3-Bisphosphoglycerate; 2-(Pyridin-4-yl)-1-hydroxyethane-1,1-bisphosphonate; 2-Deoxy-D-glucose; 2-Phospho-D-glycerate; ADP; AMP; ATP4-; D-Fructose; D-Fructose 6-phosphate; D-Galactose; D-Glucosamine; D-Glucose 1,6-bisphosphate; D-Lyxose; D-Mannose; D-Xylose; Diphosphate; Fructose 1,6-bisphosphate; Fructose 6-phosphate; Geigerinin; Glycerate 3-phosphate; Glycerone phosphate; Mg2+; N-Acetyl-D-glucosamine; N-Acetylglucosamine; Phosphate; Phosphoenolpyruvate; Reduced glutathione; Stearate; Trehalose 6-phosphate; alpha,beta-Methylene ADP; alpha-D-Mannoheptulopyranose
   cofactors: Magnesium chloride; Mg2+
4. ATP + D-Glucose <-> ADP + Glucose 6-phosphate
   hexokinase (EC 2.7.1.1): Bos taurus; Brugia malayi Bm4678 (Q56VN6); Homo sapiens HK1 (P19367); Rattus norvegicus; Saccharomyces cerevisiae; Schistosoma mansoni Q26609; Schizosaccharomyces pombe hxk1 (Q09756); Trypanosoma cruzi HK (Q8ST54)
   glucokinase (EC 2.7.1.2): Homo sapiens GCK (P35557)
   activators (+): Mg2+
   inhibitors (-): 1,5-Anhydroglucitol 6-phosphate; 6-Aminoglucose; AMP; Diphosphate
5. 1D-myo-Inositol 3-phosphate <-> D-Glucose 6-phosphate
   inositol-3-phosphate synthase (EC 5.5.1.4): Arabidopsis thaliana IPS1 (P42801), IPS2 (Q38862), IPS3 (Q9LX12); Arthrospira platensis; Euglena gracilis; Oryza sativa RINO1 (O64437); Pinus ponderosa; Rattus norvegicus Isyna1 (Q6AYK3); Saccharomyces cerevisiae INO1 (P11986); Vigna radiata MIPS (A8WEL5)
   activators (+): K+; Li+; NH4+; Na+
   inhibitors (-): 2-Deoxy-D-glucose 6-phosphate; 2-Deoxyglucitol 6-phosphate; 2-Deoxyglucose 6-phosphate; Ca2+; Mg2+
   cofactors: NAD+
6. H2O + 1D-myo-Inositol 3-phosphate <-> Phosphate + myo-Inositol
   inositol-phosphate phosphatase (EC 3.1.3.25): Bos taurus IMPA1 (P20456); Escherichia coli; Homo sapiens IMPA1 (P29218); Lilium longiflorum; Rattus norvegicus Impa1 (P97697)
   activators (+): Mg2+
   inhibitors (-): Ca2+; Cu2+; Li+; Mn2+; myo-Inositol 4-phosphate
   cofactors: Mg2+
7. D-Glucose 1-phosphate + dTTP <-> Diphosphate + dTDPglucose
   UTP---glucose-1-phosphate uridylyltransferase (EC 2.7.7.9): Escherichia coli
8. D-Glucose 1-phosphate + NTP + Activated methyl group + Amino group donor <-> Phosphate + NDP-N-methyl-L-glucosamine
9. D-Glucose 1-phosphate <-> D-Glucose 6-phosphate
   phosphoglucomutase (EC 5.4.2.2): Arabidopsis thaliana PGMP (Q9SCY0); Pseudomonas aeruginosa algC (P26276); Saccharomyces cerevisiae PGM1 (P33401), PGM2 (P37012), PRM15 (Q03262); Zea mays
   beta-phosphoglucomutase (EC 5.4.2.6): Escherichia coli ycjU (P77366)
   phosphomannomutase (EC 5.4.2.8): Oryctolagus cuniculus
   activators (+): D-Glucose 1,6-bisphosphate; Glucose 1,6-bisphosphate; Mg2+; alpha-D-Glucose 1,6-bisphosphate
   inhibitors (-): Fructose 1,6-bisphosphate
   cofactors: Glucose 1,6-bisphosphate; Mg2+
10. alpha-D-Glucose 1-phosphate + dTTP <-> Diphosphate + dTDP-D-glucose
   glucose-1-phosphate thymidylyltransferase (EC 2.7.7.24): Aneurinibacillus thermoaerophilus rmlA (Q9AGY4); Salmonella typhimurium rmlA (P26393)
   cofactors: Mg2+
11. L-Glutamine + 2,4,6/3,5-Pentahydroxycyclohexanone <-> 2-Oxoglutaramate + 1-Amino-1-deoxy-scyllo-inositol
12. L-Arginine + 1-Amino-1-deoxy-scyllo-inositol 4-phosphate <-> L-Ornithine + 1-Guanidino-1-deoxy-scyllo-inositol 4-phosphate
13. L-Arginine + N1-Amidinostreptamine 6-phosphate <-> L-Ornithine + Streptidine 6-phosphate
14. Pyruvate + 1D-1-Guanidino-3-amino-1,3-dideoxy-scyllo-inositol <-> L-Alanine + 1D-1-Guanidino-1-deoxy-3-dehydro-scyllo-inositol
15. alpha-D-Glucose 1-phosphate + NTP + Activated methyl group + Amino group donor <-> Phosphate + NDP-N-methyl-L-glucosamine
16. ATP + Glucose <-> ADP + Glucose 6-phosphate
   hexokinase (EC 2.7.1.1): Ascaris suum Q6SYC5; Aspergillus niger hxk (O93964); Bos taurus HK1 (P27595); Canis familiaris; Entamoeba histolytica HXK1 (Q27647); Homo sapiens HK1 (P19367); Leishmania mexicana HK (Q4VT68); Mus musculus Hk2 (O08528), Hk1 (P17710); Oncorhynchus mykiss; Oryctolagus cuniculus; Plasmodium falciparum HK (Q02155); Rattus norvegicus Gck (P17712), Hk2 (P27881); Saccharomyces cerevisiae HXK1 (P04806), HXK2 (P04807); Schistosoma mansoni Q26609; Toxoplasma gondii HXK (Q969A8); Triticum aestivum Q52QT9; Ustilago maydis
   glucokinase (EC 2.7.1.2): Bufo marinus; Escherichia coli glk (P0A6V8); Geobacillus stearothermophilus; Rattus norvegicus Gck (P17712), Gckr (Q07071); Saccharomyces cerevisiae GLK1 (P17709); Streptococcus mutans; Sus scrofa
   glucokinase (EC 2.7.1.1 2.7.1.2): Rattus norvegicus
   N-acetylglucosamine kinase (EC 2.7.1.59): Escherichia coli nagK (P75959)
   activators (+): Phosphate
   inhibitors (-): 1,5-Anhydro-D-glucitol 6-phosphate; 1,5-Anhydroglucitol 6-phosphate; 2-Phospho-D-glycerate; AMP; Citrate; Cu2+; D-Erythrose 4-phosphate; D-Glyceraldehyde 3-phosphate; D-Mannose; D-Ribose 5-phosphate; D-Ribulose 5-phosphate; D-Xylose; D-Xylulose 5-phosphate; Diphosphate; Fructose; Fructose 6-phosphate; Glucose 1,6-diphosphate; Glycerate 3-phosphate; Glycerone phosphate; Hycanthone; Mannose 6-phosphate; N-((N-Glycylglycyl)glycyl)-2-amino-2-deoxy-D-glucose; N-(6-Aminohexanoyl)-2-amino-2-deoxy-D-glucose; N-(Glycylglycyl)-2-amino-2-deoxy-D-glucose; N-Acetylglucosamine; S-Nitrosoglutathione; alpha-D-Mannoheptulopyranose
   cofactors: Mg2+
17. Glucose 1-phosphate <-> Glucose 6-phosphate
   phosphoglucomutase (EC 5.4.2.2): Homo sapiens PGM1 (P36871), PGM2L1 (Q6PCE3), PGM2 (Q96G03); Saccharomyces cerevisiae; Triticum aestivum PGM (Q8VX48)
   activators (+): Glucose 1,6-bisphosphate
   inhibitors (-): 2,3-Bisphosphoglycerate; Fructose bisphosphate; Fructose-1,6-bisphosphatase
   cofactors: Glucose 1,6-bisphosphate; Mg2+
18. dTDP-L-dihydrostreptose + Streptidine 6-phosphate <-> dTDP + O-1,4-alpha-L-Dihydrostreptosyl-streptidine 6-phosphate
19. NAD+ + myo-Inositol <-> NADH + H+ + 2,4,6/3,5-Pentahydroxycyclohexanone
   inositol 2-dehydrogenase (EC 1.1.1.18): Bacillus subtilis iolG (P26935)
20. dTDPglucose <-> H2O + dTDP-4-dehydro-6-deoxy-D-glucose
   dTDP-glucose 4,6-dehydratase (EC 4.2.1.46): Saccharopolyspora erythraea; Salmonella typhimurium rfbB (P26391)
   cofactors: NAD+
21. dTDPglucose <-> H2O + 4,6-Dideoxy-4-oxo-dTDP-D-glucose
22. dTDP-D-glucose <-> H2O + 4,6-Dideoxy-4-oxo-dTDP-D-glucose
23. dTDP-D-glucose <-> H2O + dTDP-4-dehydro-6-deoxy-D-glucose
   dTDP-glucose 4,6-dehydratase (EC 4.2.1.46): Aneurinibacillus thermoaerophilus rmlB (Q93F85); Escherichia coli rfbB (P55293)
24. ATP + 1-Amino-1-deoxy-scyllo-inositol <-> ADP + 1-Amino-1-deoxy-scyllo-inositol 4-phosphate
25. H2O + 1-Guanidino-1-deoxy-scyllo-inositol 4-phosphate <-> Phosphate + 1-Guanidino-1-deoxy-scyllo-inositol
26. dTDP-4-dehydro-6-deoxy-D-glucose <-> dTDP-4-dehydro-beta-L-rhamnose
   dTDP-4-dehydrorhamnose 3,5-epimerase (EC 5.1.3.13): Amycolatopsis orientalis; Aneurinibacillus thermoaerophilus rmlC (Q93F86); Salmonella typhimurium rfbC (P26394); Streptococcus entericus; Streptococcus suis rmlC (Q8GIQ0)
27. 4,6-Dideoxy-4-oxo-dTDP-D-glucose <-> dTDP-4-dehydro-beta-L-rhamnose
28. ATP + Streptomycin <-> ADP + Streptomycin 6-phosphate
29. H2O + Streptomycin 6-phosphate <-> Phosphate + Streptomycin